Ubiquinone biosynthesis in Yersinia pseudotuberculosis serotype O:3 (strain YPIII)

Class: Cofactor biosynthesis

Member: 4-hydroxybenzoate octaprenyltransferase, gene ubiA (YPK_3863), UniProt B1JNE6, EC 2.5.1.39
  all-trans-octaprenyl diphosphate + 4-hydroxybenzoate = 4-hydroxy-3-(all-trans-octaprenyl)benzoate + diphosphate [RHEA:27782]
  Cofactors: Mg(2+)
  Location: Cell inner membrane; Multi-pass membrane protein
  Evidence for the pathway: by sequence model
Member: Chorismate pyruvate-lyase, gene ubiC (YPK_3864), UniProt B1JNE7, EC 4.1.3.40
  chorismate = 4-hydroxybenzoate + pyruvate [RHEA:16505]
  Location: Cytoplasm
  Evidence for the pathway: by sequence model
Member: Ubiquinone/menaquinone biosynthesis C-methyltransferase UbiE, gene ubiE (YPK_3945), UniProt B1JP75, EC 2.1.1.163, 2.1.1.201
  a 2-demethylmenaquinol + S-adenosyl-L-methionine = a menaquinol + S-adenosyl-L-homocysteine + H(+) [RHEA:42640]
  a 2-methoxy-6-(all-trans-polyprenyl)benzene-1,4-diol + S-adenosyl-L-methionine = a 5-methoxy-2-methyl-3-(all-trans-polyprenyl)benzene-1,4-diol + S-adenosyl-L-homocysteine + H(+) [RHEA:28286]
  Evidence for the pathway: by sequence model
Member: Ubiquinone biosynthesis O-methyltransferase, gene ubiG (YPK_2847), UniProt B1JS96, EC 2.1.1.222, 2.1.1.64
  a 3-demethylubiquinol + S-adenosyl-L-methionine = a ubiquinol + S-adenosyl-L-homocysteine + H(+) [RHEA:44380]
  a 3-(all-trans-polyprenyl)benzene-1,2-diol + S-adenosyl-L-methionine = a 2-methoxy-6-(all-trans-polyprenyl)phenol + S-adenosyl-L-homocysteine + H(+) [RHEA:31411]
  Evidence for the pathway: by sequence model
